Relations of Homo sapiens ZNF138 in Comparative Toxicogenomics Database, through Pathway Commons

ZNF138 is affected by N(alpha)-methyl-L-tryptophan [PMID 31054353]; aflatoxin M1 [PMID 30928695]; benzo[a]pyrene [PMID 21632981, 22316170, 27901495]; benzo[a]pyrene diol epoxide I [PMID 20382639]; bisphenol A [PMID 36232920]; cadmium atom [PMID 35301059]; cisplatin [PMID 27392435]; clorgyline [PMID 19691856]; cyclosporin A [PMID 20106945]; dicrotophos [PMID 28302478]; doxorubicin [PMID 29803840]; ethyl methanesulfonate [PMID 23649840]; formaldehyde [PMID 20655997]; hydrogen peroxide [PMID 20044591]; lycopene [PMID 16886892]; methyl methanesulfonate [PMID 23649840]; perfluorooctane-1-sulfonic acid [PMID 27153767]; quercetin [PMID 21632981]; silicon dioxide [PMID 25895662]; sunitinib [PMID 31533062]; urethane [PMID 28818685]; valproic acid [PMID 23179753].